IGHA2: innate immunity interactions
Curated in InnateDB. Organism: Homo sapiens.

- Complex of 103 interactors (physical association). anti bait coimmunoprecipitation, peripheral blood, PMID 22278372